MNXR183191: spirilloxanthin,reduced-ferredoxin:oxygen oxidoreductase (spirilloxanthin-2-one-forming)

Reaction: a reduced ferredoxin [iron-sulfur] cluster (MNXM169) + spirilloxanthin (MNXM5931) + O2 (MNXM735438) = an oxidized ferredoxin [iron-sulfur] cluster (MNXM178) + 2-oxospirilloxanthin (MNXM5487) + H2O (WATER)
Not balanced or not checked.
Compounds:
- a reduced ferredoxin [iron-sulfur] cluster (MNXM169; metacycM:Reduced-ferredoxins), Fe2S2*8, charge 1, SMILES [*][*][Fe+2]1([*][*])[S-2][Fe+3]([*][*])([*][*])[S-2]1
- spirilloxanthin (MNXM5931; chebi:35328), C42H60O2, charge 0, SMILES COC(C)(C)C/C=C/C(C)=C/C=C/C(C)=C/C=C/C(C)=C/C=C/C=C(C)/C=C/C=C(C)/C=C/C=C(C)/C=C/CC(C)(C)OC
- O2 (MNXM735438; chebi:15379), O2, charge 0, SMILES O=O
- an oxidized ferredoxin [iron-sulfur] cluster (MNXM178; metacycM:Oxidized-ferredoxins), Fe2S2*8, charge 2, SMILES [*][*][Fe+3]1([*][*])[S-2][Fe+3]([*][*])([*][*])[S-2]1
- 2-oxospirilloxanthin (MNXM5487; chebi:64792), C42H58O3, charge 0, SMILES COC(C)(C)C/C=C/C(C)=C/C=C/C(C)=C/C=C/C(C)=C/C=C/C=C(C)/C=C/C=C(C)/C=C/C=C(C)/C=C/C(=O)C(C)(C)OC
- H2O (WATER; mnx:WATER), H2O, charge 0, SMILES [H]O[H]
EC numbers: 1.14.15.9 (spheroidene monooxygenase)

The same reaction in each source database:
- ModelSEED rxn39815 (spirilloxanthin,reduced-ferredoxin:oxygen oxidoreductase (spirilloxanthin-2-one-forming)): O2 + Reducedferredoxin + Spirilloxanthin = H2O + Oxidizedferredoxin + 2-Ketospirilloxanthin
